Pathway figure: Therapeutic Targets in Diffuse Midline Gliomas—An Emerging Landscape
Paper: Therapeutic Targets in Diffuse Midline Gliomas—An Emerging Landscape. Elisha Hayden, et al. Cancers (Basel). 2021 Dec;13(24):6251. PMC8699135, F1

Caption: Therapeutic targets of RTK activation and PI3K/AKT/mTOR signalling pathways in DMG. Receptor tyrosine kinases (RTK) and/or G-protein-coupled receptors (GPCRs) are activated by a variety of growth factors, neurotransmitters and hormones, including insulin, brain-derived neurotropic factor, glutamate and cannabinoids (reviewed in []). Receptor activation recruits the intracellular association of the phosphatidylinositol 3-kinase (PI3K) regulatory (p85) and catalytic (p110) subunits. The subsequent engagement of Ras results in the activation of the Raf–mitogen-activated protein kinase kinase (MEK)–extracellular signal-regulated kinase (ERK) 1/2 pathway. Alternately, RTK-induced PI3K activation promotes AKT signalling involving the mechanistic target of the rapamycin (mTORC1/2) pathway. The triggering of these pathways initiates a variety of signals that promote DMG tumour cell proliferation, survival and tumour growth. A range of inhibitory compounds, shown in grey with dotted lines indicating specific mechanistic targets, have been tested within the setting of DMGs.
